Curated chemical-gene interactions, Comparative Toxicogenomics Database
Organism: organism not stated

The compound results in decreased activity of protein:
- NR3C2 (PMID 18660453)

Interactions in context:
- the compound binds to and results in decreased activity of NR3C2 protein (PMID 15761029, 15894892, 17278980)

Compound: Eplerenone (MeSH D000077545)
